2,4-D degradation pathway—adapted and re-drawn from [349]
Microbiology and Biochemistry of Pesticides Biodegradation. José Roberto Guerrero Ramírez, et al. Int J Mol Sci. 2023 Nov;24(21). PMC10649977, F13

2,4-D degradation pathway—adapted and re-drawn from [349]. (A) 2,4-D biodegradation pathway dependent of the enzyme 2,4-D dioxygenase. (B) 2,4-D biodegradation pathway dependent on the enzyme 2,4-D dehalogenase
